Biotin biosynthesis in Bacillus anthracis (strain A0248)

Class: Cofactor biosynthesis

Sub-pathway: biotin from 7,8-diaminononanoate
Step 1 of 2: ATP-dependent dethiobiotin synthetase BioD, gene bioD (BAA_4362), UniProt C3P7Q4, EC 6.3.3.3
  (7R,8S)-7,8-diammoniononanoate + CO2 + ATP = (4R,5S)-dethiobiotin + ADP + phosphate + 3 H(+) [RHEA:15805]
  Cofactors: Mg(2+)
  Location: Cytoplasm
  Evidence for the pathway: by sequence model
